Curated chemical-gene interactions, Comparative Toxicogenomics Database
Organism: organism not stated

The compound results in decreased expression of protein:
- MCL1 (PMID 21417417)

Compound: SU 9516 (MeSH C433985)
